# Fatty acyl-CoAs

SwissLipids class SLM:000000249.
Parent class: Fatty acyls and derivatives
Formula: C22H31N7O17P3SR
SMILES: CC(C)(COP([O-])(=O)OP([O-])(=O)OC[C@H]1O[C@H]([C@H](O)[C@@H]1OP([O-])([O-])=O)n1cnc2c(N)ncnc12)[C@@H](O)C(=O)NCCC(=O)NCCSC([*])=O
ChEBI: CHEBI:58342
Subclasses: (3S)-hydroxy fatty acyl-CoAs; 3-oxo fatty acyl-CoAs; (2E)-enoyl-CoAs; (3R)-hydroxy fatty acyl-CoAs; Polyunsaturated fatty acyl-CoAs; Monounsaturated fatty acyl-CoAs; Saturated fatty acyl-CoAs
Lipid structures in the class: 12
PMIDs: 10672016, 11694577, 12851411, 15588229, 17890783, 18772128, 19075029, 19318427, 19372430